PqsC (pqsC, PA0998)

Organism: Pseudomonas aeruginosa PAO1
Location: Cytoplasmic
General function: secondary metabolite biosynthetic process, fatty acid biosynthetic process, metabolic process, lipid biosynthetic process
Specific function: transferase activity, transferring acyl groups other than amino-acyl groups, 3-oxoacyl-[acyl-carrier-protein] synthase activity, catalytic activity

Reactions:
2-aminobenzoylacetate + Octanoyl-CoA => H2O + CO2 + Coenzyme A+HHQ

Metabolites:
2-aminobenzoylacetyl-CoA; Octanoyl-CoA; Cardon Dioxide; HHQ; Coenzyme A; H2O

Gene Ontology:
Function: transferase activity, transferring acyl groups other than amino-acyl groups; 3-oxoacyl-[acyl-carrier-protein] synthase activity; catalytic activity
Process: secondary metabolite biosynthetic process; fatty acid biosynthetic process; metabolic process; lipid biosynthetic process